# The Drug/Metabolite Transporter (DMT) Superfamily (TC 2.A.7) (part 1 of 5)

Transporter Classification Database family. Class 2: Electrochemical Potential-driven Transporters; subclass 2.A: Porters (uniporters, symporters, antiporters). Superfamily: Drug/Metabolite Transporter (DMT) Superfamily. 394 transport systems.

Subfamily 2.A.7.1: The 4 TMS Small Multidrug Resistance (SMR) Family

2.A.7.1.1  Small multidrug efflux pump, Smr (QacC, QacD, Ebr). Substrates: (1) aromatic dyes (e.g., ethidium bromide), (2) quaternary amines (e.g., the disinfectant benzalkonium) and (3) derivatives of tetraphenylphosphonium (TPP) (Fuentes et al. 2005). Unassembled monomers of the SMR family exist in a dynamic equilibrium where the N-terminal TMS flips in and out of the membrane, with rates that depend on dimerization and the polypeptide sequence (Seurig et al. 2019). Additional substrates include guanidinium and metformin metabolites such as guanylurea (Lucero et al. 2023).
Example: Smr of Staphylococcus aureus [Bacteria]
Substrates: quaternary ammonium ion, guanidinium, metformin
Protein: qacC (P14319) - Quaternary ammonium compound-resistance protein QacC - Staphylococcus aureus - 4 TMS - Cell membrane / Multi-pass membrane protein
PMIDs: 2602117, 1615062, 1840534, 1505735, 2778425, 7751293
Pfam: PF00893

2.A.7.1.2  Small multidrug efflux pump (substrates: isoniazid, tetraphenylphosphonium (TPP), erythromycin, ethidium bromide, acriflavine, safranin O and pyronin Y) (Rodrigues et al. 2013).
Example: Mmr of Mycobacterium tuberculosis (P69926) [Bacteria]
Substrates: safranin O, 3,6-diamino-10-methylacridinium chloride, pyronin Y, ethidium bromide, thiamine(1+) diphosphate, isoniazide, erythromycin A
Protein: mmr (P69926) - Multidrug resistance protein Mmr - Mycobacterium tuberculosis (strain CDC 1551 / Oshkosh) - 4 TMS - Cell membrane / Multi-pass membrane protein
Structures: 2IQ4
PMIDs: 9634230, 12218036, 9811672
Pfam: PF00893

2.A.7.1.3  Small cationic multidrug efflux pump (substrates: cationic lipophilic drugs), EmrE. This pump confers resistance to a wide range of disinfectants and dyes known as quaternary cation compounds (QCCs). The 3-D structure of the dimeric EmrE shows opposite orientation of the two subunits in the membrane (Chen et al., 2007), and this conclusion has been confirmed (Fleishman et al. 2006; Lehner et al. 2008; Lloris-Garcerá et al. 2013). There may be a single intermediate state in which the substrate is occluded and immobile (Basting et al., 2008). Direct interaction between substrates (tetraphenylphosphonium, TPP+ and MTP+) and Glu14 in TMS1 has been demonstrated using solid state NMR (Ong et al. 2013). A Gly90X6Gly97 motif is important for dimer formation (Elbaz et al., 2008). Two models may account for the opposite (inverted) orientations of the two identical subunits. A post-translational model posits that topology remains malleable after synthesis and becomes fixed once the dimer forms. A second, co-translational model, posits that the protein inserts in both topologies in equal proportions (Woodall et al. 2015). Protonation of E14 leads to rotation and tilt of transmembrane helices 1-3 in conjunction with repacking of loops, conformational changes that alter the coordination of the bound substrate and modulate its access to the binding site from the lipid bilayer. The transport model that emerges posits a proton-bound, but occluded, resting state. Substrate binding from the inner leaflet of the bilayer releases the protons and triggers alternating access between inward- and outward-facing conformations of the substrate-loaded transporter, thus enabling antiport without dissipation of the proton gradient (Dastvan et al. 2016). TMS4 is the known dimerization domain of EmrE (Julius et al. 2017). Few conserved residues are essential for drug polyselectivity. Aromatic QCC selection involves a greater portion of conserved residues compared to other QCCs (Saleh et al. 2018). The topologies of helical membrane proteins are generally defined during insertion of the transmembrane helices, yet topology can change after insertion. In EmrE, topology flipping occurs so that the populations in both orientations equalize. Woodall et al. 2017 demonstrated that when EmrE is forced to insert in a distorted topology, topology flipping of the first TMS can occur, and topological malleability also extends to the C-terminal helix; even complete inversion of the entire EmrE protein can occur after the full protein is translated and inserted. Thus, topological rearrangements appear to be possible during biogenesis. Subtle but significant differences in the sizes of EmrE with different QCC ligands bound has been reported (Qazi and Turner 2018). The two Glu14 residues in the dimer have independent pKa values and are not electrostatically coupled (Li et al. 2021). High level cell-free expression and specific labeling of EmrE has been achieved (Klammt et al. 2004). Cotranslational folding and assembly of the dimeric E. coli EmrE has been documented (Mermans et al. 2022). Harmane binding can uncoupled proton flux through EmrE. In E. coli, EmrE-mediated dissipation of the transmembrane pH gradient provides the mechanism underlying the in vivo phenotype of harmane susceptibility (Spreacker et al. 2022). Subtle changes due to point mutations in EmrE influence the free energy landscape of this transporter, suggesting a plasticity that may be beneficial in divergent evolution to tune the transport mechanism (Ramirez-Cordero and Traaseth 2025).
Example: EmrE of E. coli [Bacteria]
Protein: emrE (P23895) - Multidrug transporter EmrE - Escherichia coli (strain K12) - 4 TMS - Cell inner membrane / Multi-pass membrane protein
Structures: 2I68, 3B5D, 3B61, 3B62
PMIDs: 1936950, 1320256, 9278503, 16738553, 7896833, 9050242, 10681497, 11443233, 12590142, 15044024, 15111102, 15371426, 14755055, 15882076, 16049002, 15919996, 16672221, 17003034, 9688273, 14633977, 14970332, 16373573, 17185584, 17005200
Pfam: PF00893

2.A.7.1.4  Quaternary ammonium compound (cetylpyridinium, cetyldimethyl ethylammonium, hexadecyltrimethyl ammonium) efflux pump, SugE, of 105 aas and 4 TMSs. High level cell-free expression and specific labeling of EmrE has been achieved (Klammt et al. 2004).
Example: SugE of E. coli (P69937) [Bacteria]
Substrates: cetylpyridinium chloride, cetyltrimethylammonium ion
Protein: gdx (P69937) - Guanidinium exporter - Escherichia coli (strain K12) - 4 TMS - Cell inner membrane / Multi-pass membrane protein
PMIDs: 8096175, 9677290, 7610040, 9278503, 16738553, 11948170, 14728684, 15919996
Pfam: PF00893

2.A.7.1.5  The heterooligomeric drug resistance efflux pump, YkkCD (substrates: ethidium bromide, proflavin, tetraphenylarsonium chloride, crystal violet, pyronin Y, methylviologen, cetylperdinium chloride, streptomycin, tetracycline, chloramphenicol, phosphonomycin)BacteriaYkkCD of Bacillus subtilis
Substrates: crystal violet, pyronin Y, ethidium bromide, fosfomycin, chloramphenicol, tetracycline, streptomycin, 3,6-diaminoacridine
Proteins: gdnC (P49856) - Probable guanidinium efflux system subunit GdnC - Bacillus subtilis (strain 168) - 3 TMS - Cell membrane / Multi-pass membrane protein; gdnD (P49857) - Probable guanidinium efflux system subunit GdnD - Bacillus subtilis (strain 168) - 4 TMS - Cell membrane / Multi-pass membrane protein
PMIDs: 8682784, 9384377, 10735877
Pfam: PF00893

2.A.7.1.6  The heterooligomeric drug resistance efflux pump, EbrAB (substrates: ethidium bromide, acriflavin, pyronin Y, and safranin O) (Zhang et al., 2007).BacteriaEbrAB of Bacillus subtilis
Substrates: safranin O, 3,6-diamino-10-methylacridinium chloride, pyronin Y, ethidium bromide
Proteins: ebrB (O31791) - Multidrug resistance protein EbrB - Bacillus atrophaeus - 4 TMS - Cell membrane / Multi-pass membrane protein; ebrA (O31792) - Multidrug resistance protein EbrA - Bacillus atrophaeus - 4 TMS - Cell membrane / Multi-pass membrane protein
PMIDs: 10735876, 9384377
Pfam: PF00893

2.A.7.1.7  The drug resistance efflux pump, Hsmr (Ninio and Schuldiner, 2003) (exports ethidium, acriflavin tetraphenylphosphonium (TPP) and other cationic drugs). Inhibited by a peptide with the sequence of TMS4 (Poulsen and Deber 2012). TMS4-TMS4 interactions may constitute the highest affinity locus for dimerization (Poulsen et al. 2009).
Example: Hsmr of Halobacterium salinarum (B0R6K7) [Euryarchaea]
Substrates: ethidium bromide, thiamine(1+) diphosphate
Protein: B0R6K7 - Hsmr - Halobacterium salinarum (strain ATCC 29341 / DSM 671 / R1) - 4 TMS - Membrane / Multi-pass membrane protein
PMIDs: 18313895
Pfam: PF00893

2.A.7.1.8  The putative heterodimeric SMR efflux pump, NepAB, encoded in a nicotine degradation plasmid, pAO1 (Baitsch et al., 2001; Brandsch, 2006); [probably exports methylamine; may also export excess nicotine, methylamine and/or the intermediate of nicotine catabolism, N-methyl-aminobutyrate] (Ganas et al. 2007). Uptake (Km=6μM) occurs by facilitated diffusion (Ganas and Brandsch, 2009).
Example: NepAB of Arthrobacter nicotinovorans: NepA (116 aas; Q8GAI5) NepB (166 aas; Q8GAI6) [Bacteria]
Substrates: methylamine, (S)-nicotine
Proteins: nepA (Q8GAI5) - Nicotine metabolites export pump subunit NepA - Paenarthrobacter nicotinovorans (Arthrobacter nicotinovorans) - 4 TMS - Membrane / Multi-pass membrane protein; nepB (Q8GAI6) - Nicotine metabolites export pump subunit NepB - Paenarthrobacter nicotinovorans (Arthrobacter nicotinovorans) - 4 TMS - Membrane / Multi-pass membrane protein
PMIDs: 7815950, 8588735, 9428706, 9878353, 9073580, 11514508, 12618462
Pfam: PF00893

2.A.7.1.9  The spermidine exporter, MdtIJ (MdtIJ = YdgEF) (Higashi et al., 2008). Catalyzes the export of spermidine and putrescine, and confers resistance to deoxycholate and SDS (Nishino and Yamaguchi 2001). It can be induced by these polyamines and bile salts. Details of the induction mechanism are known (Leuzzi et al. 2015).
Example: MdtJI of E. coli MdtJ (P69213) MdtI (P69210) [Bacteria]
Substrates: sodium dodecyl sulfate, deoxycholate, spermidine
Proteins: mdtI (P69210) - Spermidine export protein MdtI - Escherichia coli (strain K12) - 4 TMS - Cell inner membrane / Multi-pass membrane protein; mdtJ (P69213) - Spermidine export protein MdtJ - Escherichia coli O157:H7 - 4 TMS - Cell inner membrane / Multi-pass membrane protein
PMIDs: 11206551, 11258796, 9097039, 9278503, 16738553, 11566977, 11867724, 15919996, 18039771
Pfam: PF00893

2.A.7.1.10  SugE Supressor of GroEL/ES (He et al., 2011). Confers resistance to cetyltrimethylammonium bromide, cetylpyridinium chloride, tetraphenylphosphonium, benzalkonium chloride, ethidium bromide, and sodium dodecyl sulfate.
Example: SugE of Enterobacter cloacae (D5CES3) [Bacteria]
Substrates: benzalkonium chloride, cetylpyridinium chloride, ethidium bromide, cetyltrimethylammonium bromide, sodium dodecyl sulfate, thiamine(1+) diphosphate
Protein: D5CES3 - Suppresser of groEL - Enterobacter cloacae subsp. cloacae (strain ATCC 13047 / DSM 30054 / NBRC 13535 / NCDC 279-56) - 4 TMS - Membrane / Multi-pass membrane protein
PMIDs: 20207761
Pfam: PF00893

2.A.7.1.11  Small MDR pump, AbeS (53% identical to EmrE of E. coli; TC# 2.A.7.1.3). Exports chloramphenicol, ciprofloxacin, erythromycin, novobiocin, acridine orange, acriflavine, benzalkonium chloride, DAPI, deoxycholate, ethidium bromide, sodium dodecyl sulfate (SDS), tetraphenylphosphonium and others (Srinivasan et al., 2009; Lytvynenko et al. 2015). Purified AbeS binds tetraphenylphosphonium with nanomolar affinity and exhibits electrogenic transport of 1-methyl-4-phenylpyridinium after reconstitution into liposomes (Lytvynenko et al. 2016).
Example: AbeS of Acinetobacter baumannii (Q2FD83) [Bacteria]
Substrates: benzalkonium chloride, 3,6-diamino-10-methylacridinium chloride, ethidium bromide, sodium dodecyl sulfate, deoxycholate, thiamine(1+) diphosphate, acridine orange free base, chloramphenicol, novobiocin, nifedipine, erythromycin A
Protein: Q2FD83 - QacEdelta1 SMR family efflux pump - Acinetobacter baumannii - 4 TMS - Membrane / Multi-pass membrane protein
PMIDs: 19770280
Pfam: PF00893

2.A.7.1.12  Small multidrug resistance (SMR) protein of 118 aas and 4 TMSs
Example: SMR of Pseudomonas psychrotolerans
Substrates: drug
Protein: H0JCL7 - Small multidrug resistance protein - Pseudomonas psychrotolerans L19 - 4 TMS - Cell membrane / Multi-pass membrane protein

2.A.7.1.13  Uncharacterized small multidrug resistance protein of 118 aas and 4 TMSs
Example: UP of Paraburkholderia phenoliruptrix
Substrates: drug
Protein: K0DP05 - Putative small multidrug resistance protein - Paraburkholderia phenoliruptrix BR3459a - 4 TMS - Cell membrane / Multi-pass membrane protein

2.A.7.1.14  Uncharacterized protein of 123 aas and 4 TMSs
Example: UP of Sorangium cellulosum (Polyangium cellulosum)
Protein: A9FVN6 - Putative Conserved membrane protein - Sorangium cellulosum (strain So ce56) - 4 TMS - Cell membrane / Multi-pass membrane protein

2.A.7.1.15  SMR family protein of 116 aas and 4 TMSs
Example: SMR protein of Lyngbya aestuarii
Substrates: drug
Protein: I0HAS1 - Putative SMR-type multi-drug efflux transporter - Actinoplanes missouriensis (strain ATCC 14538 / DSM 43046 / CBS 188.64 / JCM 3121 / NCIMB 12654 / NBRC 102363 / 431) - 3 TMS - Cell membrane / Multi-pass membrane protein

2.A.7.1.16  Small multidrug resistance (SMR) family member of 116 aas and 4 TMSs.
Example: Smr of Candidatus Wolfebacteria bacterium
Protein: AKM77902 - AKM77902.1 hypothetical protein UX70_C0001G0166 - Candidatus Wolfebacteria bacterium GW2011_GWB1_47_1 - 4 TMS

2.A.7.1.17  Putative quaternary amonium transporterof 124 aas and 4 TMSs.
Example: DMT transporter of Chrysochromulina ericina virus
Protein: YP_009173407.1 - quaternary amonium transporter - Chrysochromulina ericina virus - 4 TMS

2.A.7.1.18  Putative QacE family quaternary ammonium compound efflux (SMR-type) transporter of 108 aas and 4 TMSs.
Example: QacE-type exporter of Lysinibacillus xylanilyticus
Protein: WP_049666291.1 - QacE family quaternary ammonium compound efflux SMR transporter - Lysinibacillus xylanilyticus - 4 TMS

Subfamily 2.A.7.2: The 5 TMS Bacterial/Archaeal Transporter (BAT) Family

2.A.7.2.1  Hypothethical proteinBacteriaYcb6 of Pseudomonas denitrificans
Protein: P29939 - Uncharacterized transporter in cobO 3'region - Sinorhizobium sp - 5 TMS - Cell membrane / Multi-pass membrane protein
PMIDs: 1655697
Pfam: PF00892

2.A.7.2.2  Hypothethical proteinArchaeaOrf of Pyrococcus abyssi
Protein: Q9V003 - PYRAB09950 aka PAB0665 - Pyrococcus abyssi - 5 TMS - Cell membrane / Multi-pass membrane protein
PMIDs: 12622808
Pfam: PF00892

2.A.7.2.3  Uncharacterized protein of 156 aas and 5 TMSs
Example: UP of Rhizophagus irregularis (Arbuscular mycorrhizal fungus) (Glomus intraradices)
Protein: U9UBE8 - Uncharacterized protein - Rhizophagus irregularis (strain DAOM 181602 / DAOM 197198 / MUCL 43194) (Arbuscular mycorrhizal fungus) - 4 TMS

2.A.7.2.4  Pyridoxamine-phosphate oxidase (PNPO; N-terminal) with a C-terminal DMT family domain of 4 - 5 TMSs (Guerin et al. 2015).
Example: PNPO of Penicillium digitatum (Green mold)
Substrates: electron
Protein: K9FTF6 - Pyridoxamine phosphate oxidase, putative - Penicillium digitatum (strain PHI26 / CECT 20796) (Green mold) - 4 TMS

2.A.7.2.5  Uncharacterized protein of 138 aas and 5 TMSs.
Example: UP of Haloterrigena thermotolerans
Protein: M0BLM2 - Uncharacterized protein - Haloterrigena thermotolerans DSM 11522 - 5 TMS

2.A.7.2.6  Uncharacterized protein of 142 aas and 5 TMSs
Example: UP of Pseudomonas aeruginosa
Protein: PA5444 (Q9HTC3) - Uncharacterized protein - Pseudomonas aeruginosa (strain ATCC 15692 / DSM 22644 / CIP 104116 / JCM 14847 / LMG 12228 / 1C / PRS 101 / PAO1) - 5 TMS

2.A.7.2.7  Uncharacterized protein of 137 aas and 5 TMSs.
Example: UP of Natrinema versiforme
Protein: L9XT14 - Uncharacterized protein - Natrinema versiforme JCM 10478 - 5 TMS

2.A.7.2.8  Uncharacterized protein of 136 aas and 5 TMSs.
Example: UP of Haloarcula vallismortis
Protein: M0J8Z5 - Uncharacterized protein - Haloarcula vallismortis ATCC 29715 - 5 TMS

Subfamily 2.A.7.3: The 10 TMS Drug/Metabolite Exporter (DME) Family

2.A.7.3.1  Putative acetate efflux pump, MadN (Berg et al. 1997).
Example: MadN of Malonomonas rubra [Bacteria]
Substrates: acetate
Protein: O06933 - MadN - Malonomonas rubra - 10 TMS - Cell membrane / Multi-pass membrane protein
PMIDs: 9128730
Pfam: PF00892

2.A.7.3.2  YdeD (EamA) efflux pump for O-acetylserine, cysteine, asparagine and glutamine (Dassler et al., 2000; Franke et al. 2003)
Example: YdeD of E. coli [Bacteria]
Substrates: cysteine, asparagine, glutamine
Protein: eamA (P31125) - Probable amino-acid metabolite efflux pump - Escherichia coli (strain K12) - 10 TMS - Cell inner membrane / Multi-pass membrane protein
PMIDs: 8383113, 9097039, 9278503, 16738553, 10844694, 15919996
Pfam: PF00892

2.A.7.3.3  PecM of 297 aas and 9 or 10 TMSs. Probable blue pigment (indigoidine) exporter (Rouanet and Nasser 2001).
Example: PecM of Erwinia chrysanthemi [Bacteria]
Substrates: indigoidine
Protein: pecM (P42194) - Protein PecM - Dickeya dadantii (strain 3937) (Erwinia chrysanthemi (strain 3937)) - 9 TMS - Cell membrane / Multi-pass membrane protein
PMIDs: 8022282
Pfam: PF00892

2.A.7.3.4  YwfMBacteriaYwfM of Bacillus subtilis
Protein: ywfM (P39649) - Uncharacterized transporter YwfM - Bacillus subtilis (strain 168) - 10 TMS - Cell membrane / Multi-pass membrane protein
PMIDs: 7934828, 9384377
Pfam: PF00892

2.A.7.3.5  Yf33ArchaeaYf33 of Archaeoglobus fulgidus
Protein: AF_1533 (O28739) - Uncharacterized transporter AF_1533 - Archaeoglobus fulgidus (strain ATCC 49558 / DSM 4304 / JCM 9628 / NBRC 100126 / VC-16) - 10 TMS - Cell membrane / Multi-pass membrane protein
PMIDs: 9389475
Pfam: PF00892

2.A.7.3.6  RhtA (YbiF) Threonine/Homoserine Exporter (may export other amino acids including proline, serine, cysteine, histidine and several amino acid analogues, based on resistance phenotypes (Livshits et al., 2003))
Example: RhtA (YbiF) of Escherichia coli (P0AA67) [Bacteria]
Substrates: homoserine, L-threonine
Protein: rhtA (P0AA67) - Threonine/homoserine exporter RhtA - Escherichia coli (strain K12) - 10 TMS - Cell inner membrane / Multi-pass membrane protein
PMIDs: 8021175, 8905232, 9278503, 16738553, 15919996
Pfam: PF00892

2.A.7.3.7  The S-adenosylmethionine uptake transporter, Sam (Tucker et al., 2003) (may function by an exchange mechanism (i.e., S-adenosyl- methionine/S-adenosylhomocysteine exchange)) BacteriaSam (RPO76) of Rickettsia prowazekii
Substrates: S-adenosyl-L-homocysteine, S-adenosyl-L-methionine
Protein: sam (Q9ZE70) - S-adenosylmethionine uptake transporter - Rickettsia prowazekii (strain Madrid E) - 10 TMS - Cell inner membrane / Multi-pass membrane protein
PMIDs: 12730161, 9823893
Pfam: PF00892

2.A.7.3.8  10 TMS DMT superfamily member of unknown function. In an operon with glucan biosynthesis protein C and the AgnG (2.A.66.5.1) exporter. Regulated by RpiR (ribose regulator).
Example: Permease of Agrobacterium tumefaciens (A9CFB8) [Bacteria]
Protein: ATU_RS16310 (A9CFB8) - Permease - Agrobacterium tumefaciens (strain C58 / ATCC 33970) - 10 TMS
PMIDs: 11743194, 11743193
Pfam: PF00892

2.A.7.3.9  10 TMS DMT superfamily member of unknown function.
Example: Permease of Vibriocholerae (A2P528) [Bacteria]
Protein: A2P528 - Putative uncharacterized protein - Vibrio cholerae 1587 - 10 TMS
Pfam: PF00892

2.A.7.3.10  DUF6 domain protein of unknown function
Example: DUF6 protein of Rhodococccus erythropolis (C3JHC4) [Bacteria]
Protein: C3JHC4 - DUF6 domain transmembrane protein - Rhodococcus erythropolis SK121 - 10 TMS
Pfam: PF00892

2.A.7.3.11  Putative porter, SACE_6693, of unknown function
Example: SACE_6693 of Saccharopolyspora erythraea (A4FP84) [Actinobacteria]
Protein: A4FP84 - Putative uncharacterized protein - Saccharopolyspora erythraea (strain NRRL 23338) - 10 TMS
PMIDs: 17369815
Pfam: PF00892

2.A.7.3.12  10 TMS YicL protein of 307aas; function unknown, but may export δ-levulinate or protoporphyrin IX (Kanjo et al., 2001).
Example: YicL of E.coli (P31437) [Bacteria]
Substrates: 4-oxopentanoate
Protein: yicL (P31437) - Uncharacterized inner membrane transporter YicL - Escherichia coli (strain K12) - 9 TMS - Cell inner membrane / Multi-pass membrane protein
PMIDs: 7686882, 9278503, 16738553, 15919996
Pfam: PF00892

2.A.7.3.13  Putative Drug/Metabolite Exporter
Example: DME of Mannheimia haemolytica (A7JQ96) [Bacteria]
Protein: A7JQ96 - DMT superfamily drug/metabolite transporter - Mannheimia haemolytica PHL213 - 10 TMS
PMIDs: 17015664
Pfam: PF00892

2.A.7.3.14  Putative Drug/Metabolite Exporter
Example: DME of Comamonas testeroni (D8D9B1) [Bacteria]
Protein: D8D9B1 - Drug/metabolite transporter permease - Comamonas testosteroni S44 - 10 TMS
Pfam: PF00892

2.A.7.3.15  Putative DUF6 protein
Example: DUF6 protein of Xanthomonas vesicatoria (F0BFS6) [Bacteria]
Protein: F0BFS6 - Integral membrane protein DUF6 - Xanthomonas vesicatoria ATCC 35937 - 10 TMS
PMIDs: 21396108
Pfam: PF00892

2.A.7.3.16  DMT Superfamily member
Example: DMT member of Chlamydia trachomatis (D6YX63) [Bacteria]
Protein: D6YX63 - Drug/metabolite exporter family protein - Chlamydia trachomatis serovar G (strain G/9301) - 10 TMS
PMIDs: 20308297
Pfam: PF00892

2.A.7.3.17  Putative transporter of 10 TMSs (TMSs 5-10 are possibly homologous to TMSs 1-6 out of 6 TMSs in LanG (9.A.29.1.1)). LanG shows limited sequence similarity to ABC porters as well.
Example: Putative transporter of Chlamydophila abortus (Q5L5M5) [Bacteria]
Protein: Q5L5M5 - Putative inner membrane protein - Chlamydophila abortus - 10 TMS
PMIDs: 15837807
Pfam: PF00892

2.A.7.3.18  DUF6 homologue, YhbE of 412 aas and 10 TMSs. Encoded by a gene that precedes the Obg GTPase involved in cell division and cell cycle control (Verstraeten et al. 2015). obg is expressed from an operon encoding two ribosomal proteins. The operon's expression varies with growth phase and is dependent on the transcriptional regulators, ppGpp and DksA (Maouche et al. 2016).
Example: YhbE of E. coli (E1ILD8) [Bacteria]
Protein: E1ILD8 - Integral membrane protein DUF6 - Escherichia coli MS 145-7 - 10 TMS
Pfam: PF00892

2.A.7.3.19  Possible L-alanine exporter, YtfF (Hori et al., 2011).
Example: YtfF of E. coli (P39314) [Bacteria]
Substrates: L-alanine
Protein: ytfF (P39314) - Inner membrane protein YtfF - Escherichia coli (strain K12) - 10 TMS - Cell inner membrane / Multi-pass membrane protein

2.A.7.3.20  S-adenosylmethionine/S-adenosylhomocysteine transporter (SAM/SAH transporter) (SAMHT; CTL843). May function in SAM uptake and SAH export, perhaps by an SAM/SAH antiport mechanism (Binet et al. 2011).
Example: SAMHT of Chlamydia trachomatis serovar L2 [Bacteria]
Substrates: S-adenosyl-L-homocysteine, S-adenosyl-L-methionine
Protein: CTL0843 (B0B8F4) - S-adenosylmethionine/S-adenosylhomocysteine transporter - Chlamydia trachomatis serovar L2 (strain ATCC VR-902B / DSM 19102 / 434/Bu) - 10 TMS - Cell membrane / Multi-pass membrane protein
PMIDs: 18032721, 21558433
Pfam: PF00892

2.A.7.3.21  Putative permease of 295 aas and 10 TMSs
Example: Permease of Leptospira biflexa [Spirochaetes]
Protein: B0SDB7 - Permease - Leptospira biflexa serovar Patoc (strain Patoc 1 / Ames) - 10 TMS

2.A.7.3.22  YedA transporter of 306 aas and 10 TMSs. Probably exports amino acids and/or other metabolites (Zakataeva et al. 2006). Mutation of the yedA gene protects the cells against toxic levels of methionine (Radi et al. 2022).
Example: YedA of E. coli (P0AA70) [Bacteria]
Substrates: methionine, alpha-amino acid
Protein: p0aa70

2.A.7.3.23  Uncharacterized transporter BU281
Example: BU281 of Buchnera aphidicola subsp. Acyrthosiphon pisum [Bacteria]
Protein: BU281 (P57368) - Uncharacterized transporter BU281 - Buchnera aphidicola subsp. Acyrthosiphon pisum (strain APS) (Acyrthosiphon pisum symbiotic bacterium) - 10 TMS - Cell membrane / Multi-pass membrane protein
PMIDs: 10993077
Pfam: PF00892

2.A.7.3.24  Uncharacterized transporter YdeK
Example: YdeK of Bacillus subtilis [Bacilli]
Protein: ydeK (P96668) - Uncharacterized transporter YdeK - Bacillus subtilis (strain 168) - 10 TMS - Cell membrane / Multi-pass membrane protein
PMIDs: 9384377
Pfam: PF00892

2.A.7.3.25  Protein PagO
Example: PagO of Salmonella typhimurium [Bacteria]
Protein: pagO (O30646) - Protein PagO - Salmonella typhimurium (strain LT2 / SGSC1412 / ATCC 700720) - 10 TMS - Cell membrane / Multi-pass membrane protein
PMIDs: 9712687, 11677609
Pfam: PF00892

2.A.7.3.26  Cystine exporter, YijE, of 301 aas and 10 TMSs (Yamamoto et al. 2015).
Example: YijE of Escherichia coli [Bacteria]
Substrates: cystine
Protein: yijE (P0ABT9) - Probable cystine transporter YijE - Escherichia coli O6:H1 (strain CFT073 / ATCC 700928 / UPEC) - 10 TMS - Cell inner membrane / Multi-pass membrane protein
PMIDs: 12471157
Pfam: PF00892

2.A.7.3.27  Uncharacterized transporter BUsg_270
Example: BUsg_270 of Buchnera aphidicola subsp. Schizaphis graminum [Bacteria]
Protein: BUsg_270 (P42394) - Uncharacterized transporter BUsg_270 - Buchnera aphidicola subsp. Schizaphis graminum (strain Sg) - 10 TMS - Cell membrane / Multi-pass membrane protein
PMIDs: 8407819, 12089438
Pfam: PF00892

2.A.7.3.28  Uncharacterized transporter AF_0266ArchaeaAF_0266 of Archaeoglobus fulgidus
Protein: AF_0266 (O29973) - Uncharacterized transporter AF_0266 - Archaeoglobus fulgidus (strain ATCC 49558 / DSM 4304 / JCM 9628 / NBRC 100126 / VC-16) - 10 TMS - Cell membrane / Multi-pass membrane protein
PMIDs: 9389475
Pfam: PF00892

2.A.7.3.29  Uncharacterized transporter YoaV
Example: YoaV of Bacillus subtilis [Bacilli]
Protein: yoaV (O34416) - Uncharacterized transporter YoaV - Bacillus subtilis (strain 168) - 10 TMS - Cell membrane / Multi-pass membrane protein
PMIDs: 9384377
Pfam: PF00892

2.A.7.3.30  Uncharacterized transporter HI_0976.1BacteriaHI_0976.1 of Haemophilus influenzae
Protein: HI_0976.1 (O86230) - Uncharacterized transporter HI_0976.1 - Haemophilus influenzae (strain ATCC 51907 / DSM 11121 / KW20 / Rd) - 5 TMS - Cell membrane / Multi-pass membrane protein
PMIDs: 7542800
Pfam: PF00892

2.A.7.3.31  Uncharacterized transporter ydeDBacilli
Example: YdeD of Bacillus subtilis
Protein: ydeD (P96661) - Uncharacterized transporter YdeD - Bacillus subtilis (strain 168) - 10 TMS - Cell membrane / Multi-pass membrane protein
PMIDs: 9384377
Pfam: PF00892

2.A.7.3.32  Uncharacterized transporter YdfC
Example: YdfC of Bacillus subtilis [Bacilli]
Protein: ydfC (P96680) - Uncharacterized transporter YdfC - Bacillus subtilis (strain 168) - 10 TMS - Cell membrane / Multi-pass membrane protein
PMIDs: 9384377
Pfam: PF00892

2.A.7.3.33  DME family member
Example: DME family member of Streptomyces coelicolor [Actinobacteria]
Protein: Q9AKA0 - Putative integral membrane protein - Streptomyces coelicolor (strain ATCC BAA-471 / A3(2) / M145) - 10 TMS

2.A.7.3.34  DME family member
Example: DME family member of Streptomyces coelicolor [Actinobacteria]
Protein: Q9L183 - Putative integral membrane protein - Streptomyces coelicolor (strain ATCC BAA-471 / A3(2) / M145) - 10 TMS

2.A.7.3.35  Uncharacterized transporter YetK
Example: YetK of Bacillus subtilis [Bacilli]
Protein: yetK (O31540) - Uncharacterized transporter YetK - Bacillus subtilis (strain 168) - 10 TMS - Cell membrane / Multi-pass membrane protein
PMIDs: 9384377
Pfam: PF00892

2.A.7.3.36  Uncharacterized transporter AF_0510ArchaeaAF_0510 of Archaeoglobus fulgidus
Protein: AF_0510 (O29740) - Uncharacterized transporter AF_0510 - Archaeoglobus fulgidus (strain ATCC 49558 / DSM 4304 / JCM 9628 / NBRC 100126 / VC-16) - 10 TMS - Cell membrane / Multi-pass membrane protein
PMIDs: 9389475
Pfam: PF00892

2.A.7.3.37  The DUF6 domain transporter homologue, TrH3 (299 aas; 10 TMSs in a 2 + 8 arrangement)BacteriaTrH3 of Candidatus Pelagibacter ubique (Q4FKW8)
Protein: Q4FKW8 - TrH3 - Pelagibacter ubique - 10 TMS - Mitochondrion membrane / Multi-pass membrane protein
PMIDs: 16109880
Pfam: PF00892

2.A.7.3.38  Uncharacterized transporter YrdR
Example: YrdR of Bacillus subtilis [Bacilli]
Protein: yrdR (O07086) - Uncharacterized transporter YrdR - Bacillus subtilis (strain 168) - 10 TMS - Cell membrane / Multi-pass membrane protein
PMIDs: 9308178, 9384377
Pfam: PF00892

2.A.7.3.39  Putative transporter
Example: Putative transporter of Streptomyces coelicolor [Actinobacteria]
Substrates: thiamine(1+) diphosphate
Protein: Q9L1Z0 - Putative integral membrane protein - Streptomyces coelicolor (strain ATCC BAA-471 / A3(2) / M145) - 10 TMS

2.A.7.3.40  Putative transporter
Example: Putative transporter of Myxococcus xanthus [Proteobacteria]
Substrates: thiamine(1+) diphosphate
Protein: MXAN_RS16165 (Q1D740) - Transporter, drug/metabolite exporter family - Myxococcus xanthus (strain DK 1622) - 10 TMS

2.A.7.3.41  Hypothetical protein, HP
Example: HP of Streptomyces coelicolor (Q9AK99) [Bacteria]
Protein: Q9AK99 - Putative integral membrane protein - Streptomyces coelicolor - 10 TMS
PMIDs: 12000953
Pfam: PF00892

2.A.7.3.42  Putative riboflavin porter, ImpX. Regulated by FMN riboswitch (Vitreschak et al. 2002)
Example: ImpX of Bacillus clausii (Q5WDG6) [Bacillales]
Substrates: riboflavin
Protein: Q5WDG6 - Drug/metabolite transporter (DMT) superfamily protein - Bacillus clausii (strain KSM-K16) - 10 TMS

2.A.7.3.43  Uncharacterized transporter
Example: Uncharacterized protein of Streptomyces coelicolor [Actinobacteria]
Protein: O86513 - Putative integral membrane protein - Streptomyces coelicolor (strain ATCC BAA-471 / A3(2) / M145) - 9 TMS

2.A.7.3.44  Hypothetical protein of 302 aas and 10 TMSs
Example: HP of Halarcula hispanica [Archaea]
Protein: G0HQP0 - Putative uncharacterized protein - Haloarcula hispanica (strain ATCC 33960 / DSM 4426 / JCM 8911 / NBRC 102182 / NCIMB 2187 / VKM B-1755) - 10 TMS

2.A.7.3.45  Hypothetical protein of 363 aas and 10 TMSs
Example: HP of Rhodopirellula baltica [Planctomycetes]
Protein: Q7UYS1 - Putative uncharacterized protein - Rhodopirellula baltica (strain SH1) - 10 TMS

2.A.7.3.46  Hypothetical protein
Example: HP of Rhodopirellula baltica [Planctomycetes]
Protein: Q7UPP7 - Probable permease - Rhodopirellula baltica (strain SH1) - 10 TMS

2.A.7.3.47  10 TMS DME homologue of 280 aas
Example: DME homologue of Pyrococcus abyssi [Archaea]
Protein: Q9UYQ7 - Membrane protein, putative - Pyrococcus abyssi (strain GE5 / Orsay) - 10 TMS

2.A.7.3.48  Multidrug resistance pump, EmrE
Example: EmrE of Blastococcus saxobsidens [Actinobacteria]
Substrates: drug
Protein: H6RNX6 - Multidrug resistance efflux transporter EmrE - Blastococcus saxobsidens (strain DD2) - 10 TMS

2.A.7.3.49  Peptidase S8 & S53 Subtilisin/kexin/sedolisin. Has an N-terminal 10 (or 11) TMSs followed by a large hydrophilic domain that includes the protease domain.
Example: Peptidase with N-terminal 10 TMSs of Micromonospora aurantiaca [Actinobacteria]
Substrates: peptide
Protein: D9SZH8 - Peptidase S8 and S53 subtilisin kexin sedolisin - Micromonospora aurantiaca (strain ATCC 27029 / DSM 43813 / JCM 10878 / NBRC 16125 / INA 9442) - 10 TMS

2.A.7.3.50  Uncharacterized protein of 13 putative TMSs
Example: Putative porter of Galdieria sulphuraria [Rhodophyta]
Protein: Gasu_11890 (M2Y669) - Solute carrier, DMT family - Galdieria sulphuraria (Red alga) - 13 TMS

2.A.7.3.51  Putative permease of 494 aas
Example: Putative permease of Cyanidioschyzon merolae [Rhodophyta]
Protein: CYME_CMT050C (M1V7G4) - Uncharacterized protein - Cyanidioschyzon merolae strain 10D - 10 TMS

2.A.7.3.52  Putative permease of 277 aas
Example: Putative permease of Thermus oshimai [Thermus/Deinococcus]
Protein: K7QW88 - Putative permease, DMT superfamily - Thermus oshimai JL-2 - 10 TMS

2.A.7.3.53  Putative permease of 467 aas and 10 TM
Example: Putative permease of Thalassiosira oceanica [Stramenopiles (diatoms)]
Protein: K0RU20 - Uncharacterized protein - Thalassiosira oceanica (Marine diatom) - 10 TMS